Possible Homo sapiens genes, matched automatically to the figure's text: EGFR, SRC, CCND1

Caption: Putative mechanism of estrogen action in rat Sertoli cells. Estrogen interaction with classical nuclear ESRs induce translocation of these receptors to the plasma membrane, activation of SRC, which phosphorylates and activates EGFR, leading to activation of MAPK3/1 and gene transcription involved with Sertoli cell proliferation (pathway indicated by black arrows). Estrogen interaction with GPER leads to activation of SRC by βγ subunits of a G protein, activation of a metalloproteinase, which releases HB-EGF from the plasma membrane, leading to the activation of EGFR, MAPK3/1, and gene transcription involved with inhibition of Sertoli cell apoptosis (pathway indicated by red arrows). See text for more details.
Paper: 17β-estradiol signaling and regulation of Sertoli cell function. Thaís FG Lucas, et al. Spermatogenesis. 2011 Oct-Dec;1(4):318-324. PMC3271643, F3
Pathway figure: Putative mechanism of estrogen action in rat Sertoli cells
